Organism: Clostridiaceae
Source: RegPrecise 3
Regulator type: RNA regulatory element
Genomes: Clostridium beijerincki NCIMB 8052 (2 genes); Clostridium perfringens ATCC 13124 (3 genes); Clostridium tetani E88 (2 genes); Clostridium acetobutylicum ATCC 824 (1 genes); Clostridium difficile 630 (8 genes); Clostridium sp. OhILAs (4 genes); Clostridium phytofermentans ISDg (3 genes); Clostridium novyi NT (3 genes); Clostridium cellulolyticum H10 (3 genes); Clostridium scindens ATCC 35704 (1 genes); Clostridium bolteae ATCC BAA-613 (3 genes); Clostridium botulinum A str. ATCC 3502 (4 genes); Clostridium leptum DSM 753 (4 genes); Clostridium kluyveri DSM 555 (3 genes); Clostridium bartlettii DSM 16795 (7 genes); Clostridium butyricum 5521 (1 genes); Clostridium nexile DSM 1787 (1 genes); Clostridium hiranonis DSM 13275 (7 genes); Clostridium sp. L2-50 (2 genes)

Regulated gene orthologs, most conserved first:
- lysW (Predicted lysine transporter, NhaC family): 11 of 19 genomes (CPF_2850, CTC00567, CD1655, null, NT01CX_0133, CLOSCI_01581, CBO0421, CLOBAR_01794, CBY_2257, CLONEX_03655, CLOHIR_01339)
- lysA (Diaminopimelate decarboxylase (EC 4.1.1.20)): 10 of 19 genomes (Cbei_4787, CPF_0576, CTC02456, CAC0608, CD2053, NT01CX_1352, CBO3336, CKL_0608, CLOBAR_01960, CLOHIR_01389)
- dapA (Dihydrodipicolinate synthase (EC 4.2.1.52)): 8 of 19 genomes (CD3225, null, Ccel_0526, CLOBOL_04168, CLOLEP_03140, CLOBAR_00364, CLOHIR_00817, CLOL250_00644)
- dapB (Dihydrodipicolinate reductase (EC 1.3.1.26)): 8 of 19 genomes (CD3226, null, Ccel_0525, CLOBOL_04167, CLOLEP_03141, CLOBAR_00363, CLOHIR_00816, CLOL250_00645)
- lysP (Lysine-specific permease): 5 of 19 genomes (Cbei_0788, CPF_1369, NT01CX_2354, CBO0250, CKL_1545)
- lysC (Aspartokinase (EC 2.7.2.4)): 5 of 19 genomes (CD2054, CBO3337, CKL_0607, CLOBAR_01961, CLOHIR_01388)
- asd (Aspartate-semialdehyde dehydrogenase (EC 1.2.1.11)): 4 of 19 genomes (CD3224, CLOLEP_03139, CLOBAR_00365, CLOHIR_00818)
- dapD (2,3,4,5-tetrahydropyridine-2,6-dicarboxylate N-acetyltransferase (EC 2.3.1.89)): 3 of 19 genomes (CD3227, CLOBAR_00362, CLOHIR_00815)
- lysC2 (Aspartokinase II ( EC:2.7.2.4 )): 2 of 19 genomes (Ccel_0524, CLOLEP_03142)
- COG1288 (C4-dicarboxylate anaerobic carrier-like): 1 of 19 genomes (CD3100)
- yvsH (Amino acid permease): 1 of 19 genomes (Clos_0865)
- Clos_0722 (Amino acid ABC transporter, amino acid-binding protein): 1 of 19 genomes (Clos_0722)
- Clos_0723 (Amino acid ABC transporter, permease protein): 1 of 19 genomes (Clos_0723)
- Clos_0724 (Amino acid ABC transporter, ATP-binding protein): 1 of 19 genomes (Clos_0724)
- alsT (Na+/alanine symporter family transporter): 1 of 19 genomes (CLOBOL_04690)

Regulog: Lysine - Clostridiaceae
Biological process: Lysine biosynthesis
Effector: Lysine
Regulator family: RF00168
